Glycine biosynthesis in Brucella abortus (strain S19)

Class: Amino-acid biosynthesis

Sub-pathway: glycine from L-serine
Step 1 of 1: Serine hydroxymethyltransferase, gene glyA (BAbS19_I07360), UniProt B2S513, EC 2.1.2.1
  (6R)-5,10-methylene-5,6,7,8-tetrahydrofolate + glycine + H2O = (6S)-5,6,7,8-tetrahydrofolate + L-serine [RHEA:15481]
  Cofactors: pyridoxal 5'-phosphate
  Location: Cytoplasm
  Evidence for the pathway: by sequence model
